MNXR135120: Sucrose:1,4-alpha-D-glucan 4-alpha-D-glucosyltransferase

Reaction: sucrose (MNXM1104180) = D-fructose (MNXM1363862)
Not balanced or not checked.
EC numbers: 2.4.1.125 (sucrose--1,6-alpha-glucan 3(6)-alpha-glucosyltransferase); 2.4.1.4 (amylosucrase); 2.4.1.5 (dextransucrase)

The same reaction in each source database:
- ModelSEED rxn06050 (Sucrose:1,4-alpha-D-glucan 4-alpha-D-glucosyltransferase; R01823; Sucrose:1,6-alpha-D-glucan 6-alpha-D-glucosyltransferase): Sucrose = D-Fructose
- ModelSEED rxn17507 (sucrose-1,4-alpha-glucan glucosyltransferase; AMYLOSUCRASE-RXN.c; amylosucrase; sucrose-glucan glucosyltransferase; sucrose:(1->4)-alpha-D-glucan 4-alpha-D-glucosyltransferase; sucrose:1,4-alpha-D-glucan 4-alpha-D-glucosyltransferase): Sucrose = C10906
